Pathway figure: Therapeutic strategies to target Shh signaling pathway
Paper: Sonic hedgehog signaling in kidney fibrosis: a master communicator. Dong Zhou, et al. Sci China Life Sci. 2016 Sep;59(9):920-929. PMC5540157, F3

Caption: Therapeutic strategies to target Shh signaling pathway. The Shh signaling could be blocked at different levels, including Shh ligand inhibitors, Smo receptor inhibitors and transcriptional factors Gli inhibitors. Among these antagonists, Smo inhibitors (cyclopamine and IPI-926) and Gli inhibitors (Darinaparsin and GANT61) are tested in the setting of fibrotic CKD. Except for IPI-926 (), all Shh signaling inhibitors are able to attenuate renal fibrosis in experimental models.
